Transport, Endoplasmic Reticular in Streptomyces coelicolor A3(2)
Subsystem of Sco-GEM, a genome-scale metabolic model of Streptomyces coelicolor A3(2). It holds 1 reaction.
The model file names no subsystems; reactions are grouped by the subsystem or pathway that their identifiers have in BiGG, VMH, KEGG or MetaCyc, so a group may be only a fragment of its pathway.

1. Methanol reversible transport via diffusion (MEOHtr)
   Methanol [extracellular] <=> Methanol [cytoplasm]
   Genes: none (spontaneous)